A KEGG module

Reaction steps
1) Cyclohexane-1-carboxylate => Cyclohexane-1-carbonyl-CoA. Cyclohexane-1-carboxylate + CoA + ATP <=> Cyclohexane-1-carbonyl-CoA + AMP + Diphosphate (R05620, EC 6.2.1.-); catalysed by cyclohexanecarboxylate-CoA ligase (aliA, K04116).
2) Cyclohexane-1-carbonyl-CoA => Cyclohex-1-ene-1-carbonyl-CoA. Cyclohexane-1-carbonyl-CoA + Acceptor <=> Cyclohex-1-ene-1-carbonyl-CoA + Reduced acceptor (R05619, EC 1.3.-.-); catalysed by cyclohexanecarboxyl-CoA dehydrogenase (aliB, K04117).
3) Cyclohex-1-ene-1-carbonyl-CoA => 2-Hydroxycyclohexane-1-carbonyl-CoA. Cyclohex-1-ene-1-carbonyl-CoA + H2O <=> 2-Hydroxycyclohexane-1-carbonyl-CoA (R05600, EC 4.2.1.-); catalysed by cyclohex-1-ene-1-carboxyl-CoA hydratase (badK, K07534).
4) 2-Hydroxycyclohexane-1-carbonyl-CoA => 2-Oxocyclohexane-1-carbonyl-CoA. 2-Hydroxycyclohexane-1-carbonyl-CoA + NAD+ <=> 2-Oxocyclohexane-1-carbonyl-CoA + NADH + H+ (R05582, EC 1.1.1.-); catalysed by 2-hydroxycyclohexanecarboxyl-CoA dehydrogenase (badH, K07535).
5) 2-Oxocyclohexane-1-carbonyl-CoA => Pimeloyl-CoA. 2-Oxocyclohexane-1-carbonyl-CoA + H2O <=> Pimeloyl-CoA (R05592, EC 3.1.2.-); catalysed by 2-ketocyclohexanecarboxyl-CoA hydrolase (badI, K07536).

Required orthologs, block by block
1) cyclohexanecarboxylate-CoA ligase (aliA, K04116)
2) cyclohexanecarboxyl-CoA dehydrogenase (aliB, K04117)
3) cyclohex-1-ene-1-carboxyl-CoA hydratase (badK, K07534)
4) 2-hydroxycyclohexanecarboxyl-CoA dehydrogenase (badH, K07535)
5) 2-ketocyclohexanecarboxyl-CoA hydrolase (badI, K07536)

Logical definition
K04116 K04117 K07534 K07535 K07536

Organisms with the complete set
  24 genomes: Bacteria 24
  Including Cupriavidus basilensis, Burkholderia anthina, Paraburkholderia aromaticivorans, Paraburkholderia pallida, Advenella alkanexedens, Polaromonas naphthalenivorans

Name of this module: Benzoate degradation, cyclohexanecarboxylic acid =>pimeloyl-CoA
KEGG module M00540
Class: Pathway modules > Xenobiotics biodegradation > Aromatics degradation

Pathways
  Benzoate degradation (map00362)
  Metabolic pathways (map01100)
  Microbial metabolism in diverse environments (map01120)
  Degradation of aromatic compounds (map01220)
